Network: MMUT deficiency in propanoyl-CoA metabolism
KEGG network element N00843, Homo sapiens
Type: Variant

Definition
Propanoyl-CoA -- (PCCA+PCCB) >> MCEE >> MMUT*

Steps
(1) Propanoyl-CoA is processed by (PCCA+PCCB), then MCEE.
(2) The mutant MMUT* fails to act on the product of MCEE.

Variants
4594v1 (MMUT*)  MMUT deficiency

Metabolites
Propanoyl-CoA (C00100)

Genes
PCCA; propionyl-CoA carboxylase subunit alpha (GeneID 5095)
PCCB; propionyl-CoA carboxylase subunit beta (GeneID 5096)
MCEE; methylmalonyl-CoA epimerase (GeneID 84693)
MMUT; methylmalonyl-CoA mutase (GeneID 4594)

Network maps
Valine, leucine and isoleucine degradation (nt06024)

Diseases
Methylmalonic aciduria (H00174)

References
Jansen R and Ledley FD. Heterozygous mutations at the mut locus in fibroblasts with mut0 methylmalonic acidemia identified by polymerase-chain-reaction cDNA cloning. Am J Hum Genet 47:808-14 (1990) PMID:1977311
